C1x-C8y:*-O1a:C1y+C2x-C8y+C8x; C1y-C8y:*-*:C1x+C6a+C8y-C8y+C2b+C8y; C6a-C2b:O6a+O6a+*-*+*+C2b:C1y-C8y
KEGG reaction class RC03016 (atom-type changes at the reaction centre, the different atoms and the matched atoms)

[Substrate-product pairs]
- cis-4-(7-Hydroxtpyren-8-yl)-2-oxobut-3-enoate / 7,8-Dihydropyrene-8-carboxylate

[Reactions]
- cis-4-(7-Hydroxtpyren-8-yl)-2-oxobut-3-enoate <=> 7,8-Dihydropyrene-8-carboxylate (R09202)

[Pathways]
- Polycyclic aromatic hydrocarbon degradation (rn00624)
- Microbial metabolism in diverse environments (rn01120)
